TSPAN4 (tetraspanin 4)
Signalling relations curated in SPIKE. Organism: Homo sapiens.

Interacts with: CD46 (IP) [PMID 16189514]; ITGB1 (IP) [PMID 16189514]; CD9 (IP) [PMID 16189514]